MNXR152665: (3R)-3-hydroxypalmitoyl-[acyl-carrier-protein]:NADP+ oxidoreductase

Reaction: NADP(+) + (3R)-3-Hydroxypalmitoyl-[acyl-carrier protein] = 3-oxopalmitoyl-[acyl-carrier protein] + NADPH
Not balanced or not checked.
Compounds:
- NADP(+) (MNXM5; chebi:58349), C21H25N7O17P3, charge -3, SMILES NC(=O)C1=CC=C[N+]([C@@H]2O[C@H](COP(=O)([O-])OP(=O)([O-])OC[C@H]3O[C@@H](N4C=NC5=C4N=CN=C5N)[C@H](OP(=O)([O-])[O-])[C@@H]3O)[C@@H](O)[C@H]2O)=C1
- (3R)-3-Hydroxypalmitoyl-[acyl-carrier protein] (MNXM733097; keggC:C04633), C16H31O2S*, charge 0, SMILES [*]SC(=O)C[C@H](O)CCCCCCCCCCCCC
- 3-oxopalmitoyl-[acyl-carrier protein] (MNXM728601; chebi:1639), C16H29O2S*, charge 0, SMILES [*]SC(=O)CC(=O)CCCCCCCCCCCCC
- NADPH (MNXM738702; chebi:57783), C21H26N7O17P3, charge -4, SMILES NC(=O)C1=CN([C@@H]2O[C@H](COP(=O)([O-])OP(=O)([O-])OC[C@H]3O[C@@H](N4C=NC5=C4N=CN=C5N)[C@H](OP(=O)([O-])[O-])[C@@H]3O)[C@@H](O)[C@H]2O)C=CC1
EC numbers: 1.1.1.-; 1.1.1.100 (3-oxoacyl-[acyl-carrier-protein] reductase); 2.3.1.85 (fatty-acid synthase system); 2.3.1.86 (fatty-acyl-CoA synthase system)

The same reaction in each source database:
- KEGG R04543 ((3R)-3-hydroxypalmitoyl-[acyl-carrier-protein]:NADP+ oxidoreductase): (3R)-3-Hydroxypalmitoyl-[acyl-carrier protein] + NADP+ <=> 3-Oxohexadecanoyl-[acp] + NADPH + H+
